L-methionine salvage pathway (Dmel)
Organism: Drosophila melanogaster
Type: Gene Ontology causal activity model
Gene products: Adi1, CG11134, Enoph, Mri1, Mtap

Activities:
1. S-methyl-5-thioadenosine phosphorylase activity, enabled by Mtap [direct assay: PMID 6786932]
   5'-S-methyl-5'-thioadenosine => S-methyl-5-thio-alpha-D-ribose 1-phosphate(2-) [PMID 6786932]
   occurs in: cytosol [GO_REF:0000033]
   part of: L-methionine cycle [GO_REF:0000024]
2. S-methyl-5-thioribose-1-phosphate isomerase activity, enabled by Mri1 [sequence similarity: GO_REF:0000024]
   S-methyl-5-thio-alpha-D-ribose 1-phosphate(2-) => S-methyl-5-thio-D-ribulose 1-phosphate(2-)
   occurs in: cytosol [GO_REF:0000111]
   part of: L-methionine cycle [GO_REF:0000024]
3. methylthioribulose 1-phosphate dehydratase activity, enabled by CG11134 [sequence similarity: GO_REF:0000024]
   S-methyl-5-thio-D-ribulose 1-phosphate(2-) => 5-(methylsulfanyl)-2,3-dioxopentyl phosphate(2-)
   occurs in: cytosol [GO_REF:0000111]
   part of: L-methionine cycle [GO_REF:0000024]
4. acireductone synthase activity, enabled by Enoph [sequence similarity: GO_REF:0000024]
   5-(methylsulfanyl)-2,3-dioxopentyl phosphate(2-) => 1,2-dihydroxy-5-(methylthio)pent-1-en-3-one
   occurs in: cytosol [GO_REF:0000111]
   part of: L-methionine cycle [GO_REF:0000024]
5. acireductone dioxygenase [iron(II)-requiring] activity, enabled by Adi1 [sequence similarity: GO_REF:0000024]
   1,2-dihydroxy-5-(methylthio)pent-1-en-3-one => 4-methylthio-2-oxobutanoate [GO_REF:0000024]
   occurs in: cytosol [GO_REF:0000111]
   part of: L-methionine salvage [PMID 25037729]
6. transaminase activity, enabled by protein
   4-methylthio-2-oxobutanoate => L-methionine zwitterion
   occurs in: cytosol
   part of: L-methionine salvage